Organism: Curvularia clavata BAUA-2787
Core enzymes: NRPS

Genes, in cluster order
- OMT (BBC83956.1; 422 aa, +): methyltransferase OMT
- NRPS (BBC83957.1; 13041 aa, -): nonribosomal peptide synthetase NRPS
- TR02 (BBC83958.1; 538 aa, +): amidase TR02
- TR03 (BBC83959.1; 996 aa, +): hypothetical protein TR03
- TR05 (BBC83961.1; 398 aa, +): transcription factor TR05
- TR06 (BBC83962.1; 1338 aa, +): ABC transporter TR06
- TR07 (BBC83963.1; 348 aa, -): dehydrogenase TR07
- TR08 (BBC83964.1; 311 aa, -): pyrroline-5-carboxylate reductase-like protein TR08
- TR09 (BBC83965.1; 307 aa, +): hydrolase TR09

References: PMID 29686660, doi:10.3389/fmicb.2018.00690

The cluster makes KK-1 (FunBGCs FBGC00119).